Organism: Homo sapiens
Source: DisGeNet, disease

Members (8):
1. CFC1, GATA6, GDF1, NKX2-5, NKX2-6, TBX1, YES1, ZFPM2

Category: Double Outlet Right Ventricle